7,8-dihydroneopterin triphosphate biosynthesis in Drosophila melanogaster (Fruit fly)

Class: Cofactor biosynthesis

Sub-pathway: 7,8-dihydroneopterin triphosphate from GTP
Step 1 of 1: GTP cyclohydrolase 1, gene Pu, UniProt P48596, EC 3.5.4.16
  GTP + H2O = 7,8-dihydroneopterin 3'-triphosphate + formate + H(+) [RHEA:17473] PMID:3080426
  Evidence for the pathway: curator inference (PMID:3080426)
